Curated chemical-gene interactions, Comparative Toxicogenomics Database
Organism: Rattus norvegicus

The compound affects the expression of protein:
- Obp3 (PMID 19428932)

Interactions in context:
- the compound promotes the reaction [2-dichlorobenzene results in increased activity of GLUD1 protein] (PMID 2554539)

Effects on cell and tissue processes:
- the compound results in increased positive regulation of cell population proliferation, in Kidney Cortex (PMID 25797582)
- the compound results in increased positive regulation of mitotic nuclear division, in Kidney Cortex, Kidney Tubules, Proximal (PMID 25797582)

Compound: methyl isobutyl ketone (MeSH C005458)
